Organism: Homo sapiens
Specific function: Accessory component of the proton-transporting vacuolar (V)-ATPase protein pump involved in intracellular iron homeostasis. In aerobic conditions, required for intracellular iron homeostasis, thus triggering the activity of Fe(2+) prolyl hydroxylase (PHD) enzymes, and leading to HIF1A hydroxylation and subsequent proteasomal degradation. Necessary for endolysosomal acidification and lysosomal degradation (PubMed:28296633). May be involved in Golgi homeostasis (PubMed:26833332).

Associated metabolites
Prolyl

Gene Ontology
Biological process: lysosomal protein catabolic process; lysosomal lumen acidification; vacuolar proton-transporting V-type ATPase complex assembly; cellular response to increased oxygen levels; cellular iron ion homeostasis
Cellular component: COPI-coated vesicle; extrinsic component of endoplasmic reticulum membrane; vacuolar proton-transporting V-type ATPase complex; endoplasmic reticulum; lysosome; membrane; endosome; endoplasmic reticulum-Golgi intermediate compartment
Molecular function: unfolded protein binding

References
PMID 14702039, PMID 15815621, PMID 15489334, PMID 25944712, PMID 16378758, PMID 26833332, PMID 28296633

Protein: Coiled-coil domain-containing protein 115 (gene CCDC115, UniProt Q96NT0, HMDBP14100)